CFHR1 mutation
KEGG variant 3078v1, Homo sapiens
Type: Loss of function
Gene: CFHR1  complement factor H related 1

[Variations]
- mutations; OmimVar: 134371

[Networks]
- Complement cascade (nt06513)

[Diseases]
- Age-related macular degeneration (H00821)
- Atypical hemolytic uremic syndrome (H01434)

[References]
- Park DH et al. The Challenges and Promise of Complement Therapeutics for Ocular Diseases. Front Immunol 10:1007 (2019) doi:10.3389/fimmu.2019.01007
- Avila Bernabeu AI et al. Atypical Hemolytic Uremic Syndrome: New Challenges in the Complement Blockage Era. Nephron 144:537-549 (2020) doi:10.1159/000508920
